# Valganciclovir hydrochloride (JAN/USP)
KEGG drug D03256
Also called: Valcyte (TN)

## Properties
Formula: C14H22N6O5. HCl
Exact mass: 390.1418
Mol weight: 390.82

## Efficacy
Antiviral, DNA polymerase inhibitor

## Diseases
Cytomegalovirus (CMV) retinitis

## Targets
HCMV DNA polymerase

## Pathways of the targets
Viral replication (ko03240)

## Class
Antiviral
DG01937  Anti-cytomegalovirus agent

## Products
VALGANCICLOVIR (Ajanta Pharma USA), VALGANCICLOVIR (American Health Packaging), VALGANCICLOVIR (American Health Packaging), VALGANCICLOVIR (Aurobindo Pharma Limited), VALGANCICLOVIR (AvKARE), VALGANCICLOVIR (AvPAK), VALGANCICLOVIR (Camber Pharmaceuticals), VALGANCICLOVIR (Camber Pharmaceuticals), VALGANCICLOVIR (Dr. Reddy's Laboratories Limited), VALGANCICLOVIR (Florida Pharmaceutical Products), VALGANCICLOVIR (Golden State Medical Supply), VALGANCICLOVIR (Major Pharmaceuticals), VALGANCICLOVIR (NorthStar RxLLC), VALGANCICLOVIR (Strides Pharma Science Limited), VALGANCICLOVIR (Strides Pharma Science Limited), VALGANCICLOVIR (airis PHARMA PVT), VALGANCICLOVIR HYDROCHLORIDE (Ajanta Pharma USA), VALGANCICLOVIR HYDROCHLORIDE (Aurobindo Pharma Limited), VALGANCICLOVIR HYDROCHLORIDE (Dr. Reddy's Laboratories), VALGANCICLOVIR HYDROCHLORIDE (Granules Pharmaceuticals), VALGANCICLOVIR HYDROCHLORIDE (MAJOR PHARMACEUTICALS), VALGANCICLOVIR HYDROCHLORIDE (Novadoz Pharmaceuticals LLC), VALGANCICLOVIR HYDROCHLORIDE (Somerset Therapeutics), VALGANCICLOVIR HYDROCHLORIDE FOR ORAL (Actavis Pharma), VALGANCICLOVIR HYDROCHLORIDE FOR ORAL (AvKARE)

## Classification
Anatomical Therapeutic Chemical (ATC) classification > J ANTIINFECTIVES FOR SYSTEMIC USE > J05 ANTIVIRALS FOR SYSTEMIC USE > J05A DIRECT ACTING ANTIVIRALS > J05AB Nucleosides and nucleotides excl. reverse transcriptase inhibitors > J05AB14 Valganciclovir
USP drug classification > Antivirals > Anti-cytomegalovirus (CMV) Agents > Valganciclovir
Therapeutic category of drugs in Japan > 6  Agents against pathologic organisms and parasites > 62  Chemotherapeutics > 625  Antivirals > 6250  Antivirals
Drug groups > Antiviral > DG01937  Anti-cytomegalovirus agent > DG00649  Valganciclovir
Drug classes > Antiviral > DG01937  Anti-cytomegalovirus agent
Antimicrobials > Antivirals > Genome replication inhibitor > Herpesvirus DNA polymerase inhibitor
New drug approvals in Japan [br08318.html] > Drugs with new active ingredients

## Comment
Active form of prodrug: Ganciclovir
Therapeutic category: 6250
ATC code: J05AB14
Chemical structure group: DG00649
Product (DG00649): D03256<JP/US>

## Cross-references
CAS: 175865-59-5
PubChem: 17397409
LigandBox: D03256
